VSIR
Organism: Homo sapiens
Identifier: Q9H7M9
Protein name: V-type immunoglobulin domain-containing suppressor of T-cell activation

Regulation collected from pathway and interaction resources:
1. HLA-E (HLA class I histocompatibility antigen, alpha chain E) acts on VSIR [CellPhoneDB, ICELLNET; PMID 35922511]
2. HLA-F (HLA class I histocompatibility antigen, alpha chain F) acts on VSIR [CellPhoneDB, ICELLNET; PMID 35922511]
3. IGSF11 (Immunoglobulin superfamily member 11) acts on VSIR [ICELLNET, connectomeDB2020; PMID 30220083]
4. SEMA4F (Semaphorin-4F) acts on VSIR [Cellinker; PMID 32589946]
5. TNF (Tumor necrosis factor) acts on VSIR [CellTalkDB, HuRI; PMID 32103204]
6. AR (Androgen receptor) regulates transcription of VSIR [HTRIdb; PMID 20610535]
7. Binding partners, no direction known: PLSCR1 [HPRD, SPIKE; PMID 16189514, 17145710]; SMAD3 [HPRD, SPIKE; PMID 15231748]; VSIR [DIP, HINT, IntAct; PMID 26228159]

Intercellular roles and location: adhesion, cell adhesion, cell surface, cell surface ligand, extracellular, intracellular, plasma membrane, plasma membrane transmembrane, receptor, transmembrane